Shared signaling regulating plant growth, development, and immunity
Plant plasma membrane-resident receptors: surveillance for infections and coordination for growth and development. Ana Marcia Escocard de Azevedo Manhães, et al. J Integr Plant Biol. ;63(1):79-101. PMC7855669, F4

Upon perception of the ligands, several RLKs and RLPs transduce the signal into the plant cell employing shared key components. For instance, upon BR perception, BRI1 associates with BAK1, which phosphorylate BSK1 and CDG1 and release BIK1 from BRI1. Subsequently, BSK1 and CDG1 phosphorylate BSU1 which in turn deactivate BIN2 allowing the dephosphorylated BZR1 and BES1 to enter the nucleus and induce the activation of BR-related genes. EMS1 form a complex with SERK1/2 in response to TPD1 regulating anther development. Recent studies have shown that upon EMS1-SERKs complex formation, BZR1 and BES1 activate anther development genes. In the presence of bacterial infections, FLS2 binds to BAK1/BKK1 and subsequently phosphorylate BIK1 resulting in ROS burst. BSK1 and BIK1-dependent BSU1 phosphorylation also occur leading to MAPK activation. Besides, PEPR1 and PEPR2 also associate with BAK1 and BKK1 in response to Peps and subsequently, phosphorylate BIK1. Later, the MAPK cascade is activated in response to both flg22 and Peps perception and results in transcriptional reprogramming to activate immunity. Maroon arrows indicate the pathway activated by BRI1; meanwhile the purple arrows represent the pathway activated by EMS1. The blue arrows indicate the pathway activated by FLS2, while the green arrows represent the pathway activated by PEPR1/2. Black arrows indicate converged pathways. Circled P represents phosphorylation events. Created with BioRender.com

Candidate Homo sapiens genes, from OCR of the figure and alias matching: BAK1, BIN2
